Pathway: isopentenyl diphosphate biosynthesis via mevalonate pathway
Organism: Schizosaccharomyces pombe (strain 972 / ATCC 24843) (Fission yeast)

Class: Isoprenoid biosynthesis

Sub-pathway: isopentenyl diphosphate from (R)-mevalonate
Step 1 of 3: Mevalonate kinase, gene erg12, UniProt Q09780, EC 2.7.1.36
  (R)-mevalonate + ATP => (R)-5-phosphomevalonate + ADP + H(+) [RHEA:17065]
  Cofactors: Mg(2+)
  Regulation: Farnesyl pyrophosphate and geranyl pyrophosphate inhibit mevalonate kinase by binding competitively at the ATP-binding site.
  Location: Cytoplasm. Nucleus
  Function: Mevalonate kinase; part of the second module of ergosterol biosynthesis pathway that includes the middle steps of the pathway (By similarity). Erg12 converts mevalonate into 5-phosphomevalonate (By similarity). The second module is carried out in the vacuole and involves the formation of farnesyl diphosphate, which is also an important intermediate in the biosynthesis of ubiquinone, dolichol, heme and prenylated proteins. Activity by the mevalonate kinase erg12 first converts mevalonate into 5-phosphomevalonate. 5-phosphomevalonate is then further converted to 5-diphosphomevalonate by the phosphomevalonate kinase erg8. The diphosphomevalonate decarboxylase mvd1 then produces isopentenyl diphosphate. The isopentenyl-diphosphate delta-isomerase idi1 then catalyzes the 1,3-allylic rearrangement of the homoallylic substrate isopentenyl (IPP) to its highly electrophilic allylic isomer, dimethylallyl diphosphate (DMAPP). Finally the farnesyl diphosphate synthase fps1 catalyzes the sequential condensation of isopentenyl pyrophosphate with dimethylallyl pyrophosphate, and then with the resultant geranylpyrophosphate to the ultimate product farnesyl pyrophosphate (Probable).
  Evidence for the pathway: by similarity
Step 2 of 3: Phosphomevalonate kinase, gene erg8, UniProt Q9UT88, EC 2.7.4.2
  (R)-5-phosphomevalonate + ATP => (R)-5-diphosphomevalonate + ADP [RHEA:16341]
  Location: Cytoplasm. Mitochondrion. Nucleus
  Function: Phosphomevalonate kinase; part of the second module of ergosterol biosynthesis pathway that includes the middle steps of the pathway (By similarity). Erg8 converts 5-phosphomevalonate to 5-diphosphomevalonate (By similarity). The second module is carried out in the vacuole and involves the formation of farnesyl diphosphate, which is also an important intermediate in the biosynthesis of ubiquinone, dolichol, heme and prenylated proteins. Activity by the mevalonate kinase erg12 first converts mevalonate into 5-phosphomevalonate. 5-phosphomevalonate is then further converted to 5-diphosphomevalonate by the phosphomevalonate kinase erg8. The diphosphomevalonate decarboxylase mvd1 then produces isopentenyl diphosphate. The isopentenyl-diphosphate delta-isomerase idi1 then catalyzes the 1,3-allylic rearrangement of the homoallylic substrate isopentenyl (IPP) to its highly electrophilic allylic isomer, dimethylallyl diphosphate (DMAPP). Finally the farnesyl diphosphate synthase fps1 catalyzes the sequential condensation of isopentenyl pyrophosphate with dimethylallyl pyrophosphate, and then with the resultant geranylpyrophosphate to the ultimate product farnesyl pyrophosphate (Probable).
  Evidence for the pathway: by similarity
Step 3 of 3: Diphosphomevalonate decarboxylase, gene mvd1, UniProt O13963, EC 4.1.1.33
  (R)-5-diphosphomevalonate + ATP => isopentenyl diphosphate + ADP + CO2 + phosphate [RHEA:23732]
  Location: Cytoplasm. Nucleus
  Function: Diphosphomevalonate decarboxylase; part of the second module of ergosterol biosynthesis pathway that includes the middle steps of the pathway (By similarity). Mvd1 converts diphosphomevalonate into isopentenyl diphosphate (By similarity). The second module is carried out in the vacuole and involves the formation of farnesyl diphosphate, which is also an important intermediate in the biosynthesis of ubiquinone, dolichol, heme and prenylated proteins. Activity by the mevalonate kinase erg12 first converts mevalonate into 5-phosphomevalonate. 5-phosphomevalonate is then further converted to 5-diphosphomevalonate by the phosphomevalonate kinase erg8. The diphosphomevalonate decarboxylase mvd1 then produces isopentenyl diphosphate. The isopentenyl-diphosphate delta-isomerase idi1 then catalyzes the 1,3-allylic rearrangement of the homoallylic substrate isopentenyl (IPP) to its highly electrophilic allylic isomer, dimethylallyl diphosphate (DMAPP). Finally the farnesyl diphosphate synthase fps1 catalyzes the sequential condensation of isopentenyl pyrophosphate with dimethylallyl pyrophosphate, and then with the resultant geranylpyrophosphate to the ultimate product farnesyl pyrophosphate (Probable).
  Evidence for the pathway: by similarity
